# FetR regulon

Organism: Roseiflexus sp. RS-1
Source: RegPrecise 3
Regulator type: Transcription factor
Regulation mode: repressor
Size: 17 genes in 3 operons
Method: comparative genomics reconstruction; positions are relative to the first gene's start codon

Regulated operons:
- fbpA-fbpB. Site: ATGTTAGAGTAATCTAACAA at -157 (score 6). Genes: fbpA (RoseRS_2294): Ferric iron ABC transporter, periplasmic-binding protein; fbpB (RoseRS_2293): Ferric iron ABC transporter, permease protein.
- RoseRS_4469-ftr-RoseRS_4467-RoseRS_4466. Site: TTATTAGGATATGCTAACCA at -141 (score 6). Genes: RoseRS_4469: hypothetical protein; ftr (RoseRS_4468): High-affinity Fe2+ permease, FTR family; RoseRS_4467: hypothetical protein; RoseRS_4466: hypothetical protein.
- hmuV-hmuT-hmuU-RoseRS_3567-RoseRS_0755-RoseRS_3569-COG2329-RoseRS_3571-RoseRS_3572-RoseRS_3573-fetR. Site: TTATTAGACTATACTAACCA at -109 (score 6). Genes: hmuV (RoseRS_3564): Heme ABC transporter, ATPase component HmuV; hmuT (RoseRS_3565): Heme ABC transporter, hemin-binding periplasmic component hmuT; hmuU (RoseRS_3566): Heme ABC transporter, permease component HmuU; RoseRS_3567: hypothetical protein; RoseRS_0755 (RoseRS_3568): Hypothetical similar to CcmC, putative heme lyase for CcmE; RoseRS_3569: hypothetical protein; COG2329 (RoseRS_3570): hypothetical monooxygenase; RoseRS_3571: Hemin ABC transporter, permease protein; RoseRS_3572: hypothetical protein; RoseRS_3573: hypothetical protein; fetR (RoseRS_3574): Ferrous iron dependent repressor, DtxR family.

Biological process: Iron homeostasis
Effector: Iron ion, (Fe2+)
Regulator family: DtxR
Regulator locus tag: RoseRS_3574
Regulog: FetR - Chloroflexia
